Relations of Homo sapiens RGS1 in INOH, through Pathway Commons
These relations were computed from reaction records, so a cited paper may support only one of the underlying steps. Where INOH names a whole class, such as kinases, every member is listed, tested or not.

RGS1 is in a complex with GNAI1 [PMID 14762218]; GNAI2 [PMID 14762218]; GNAQ [PMID 14762218]; GNAS [PMID 14762218].